Adenosylcobalamin biosynthesis in Saccharolobus islandicus (strain M.14.25 / Kamchatka #1) (Sulfolobus islandicus)

Class: Cofactor biosynthesis

Sub-pathway: cob(II)yrinate a,c-diamide from sirohydrochlorin (anaerobic route)
Step 1 of 10: Sirohydrochlorin cobaltochelatase, gene cbiX (M1425_1694), UniProt C3MWZ3, EC 4.99.1.3
  Co-sirohydrochlorin + 2 H(+) = sirohydrochlorin + Co(2+) [RHEA:15893]
  Evidence for the pathway: by sequence model
Step 6 of 10: Cobalt-precorrin-5B C(1)-methyltransferase, gene cbiD (M1425_0111), UniProt C3MTW9, EC 2.1.1.195
  Co-precorrin-5B + S-adenosyl-L-methionine = Co-precorrin-6A + S-adenosyl-L-homocysteine [RHEA:26285]
  Function: Catalyzes the methylation of C-1 in cobalt-precorrin-5B to form cobalt-precorrin-6A.
  Evidence for the pathway: by sequence model
Step 8 of 10: Probable cobalt-precorrin-6B C(15)-methyltransferase (decarboxylating), gene cbiT (M1425_0110), UniProt C3MTW8, EC 2.1.1.196
  Co-precorrin-6B + S-adenosyl-L-methionine = Co-precorrin-7 + S-adenosyl-L-homocysteine + CO2 [RHEA:36067]
  Function: Catalyzes the methylation of C-15 in cobalt-precorrin-6B followed by the decarboxylation of C-12 to form cobalt-precorrin-7.
  Evidence for the pathway: by sequence model

Sub-pathway: adenosylcobalamin from cob(II)yrinate a,c-diamide
Step 7 of 7: Adenosylcobinamide-GDP ribazoletransferase, gene cobS (M1425_2132), UniProt C3MRS8, EC 2.7.8.26
  alpha-ribazole + adenosylcob(III)inamide-GDP = adenosylcob(III)alamin + GMP + H(+) [RHEA:16049]
  alpha-ribazole 5'-phosphate + adenosylcob(III)inamide-GDP = adenosylcob(III)alamin 5'-phosphate + GMP + H(+) [RHEA:23560]
  Cofactors: Mg(2+)
  Location: Cell membrane; Multi-pass membrane protein
  Evidence for the pathway: by sequence model
